A KEGG ortholog group

This ortholog is glycosyltransferase WbtG.
KEGG ortholog K13003
Symbol: wbtG
EC: 2.4.1.-
